Organism: Homo sapiens

Regulation collected from pathway and interaction resources:
1. FOXP3 (Forkhead box protein P3) regulates transcription of [this gene product] [HTRIdb; PMID 20554955]
2. Binding partners, no direction known: GGA1 [HPRD, LMPID; PMID 14665628]

Intercellular roles and location: intracellular

Target: AFTPH
Identifier: Q6ULP2
Protein name: Aftiphilin